# 2,3,6-Trihydroxypyridine
KEGG compound C03458

## Properties
* Formula: C5H5NO3
* Exact mass: 127.0269
* Mol weight: 127.10

## Reactions
* 2,6-Dihydroxypyridine + Oxygen + NADH + H+ <=> 2,3,6-Trihydroxypyridine + NAD+ + H2O (R04130, EC 1.14.13.10)
* 2 2,3,6-Trihydroxypyridine + 2 Oxygen <=> Blue pigment + 2 Hydrogen peroxide (R07948)
* 2,3,6-Trihydroxypyridine + Oxygen + H+ <=> Maleamate + 2 H+ + CO2 (R07949)

## Pathways
* Nicotinate and nicotinamide metabolism (map00760)
* Microbial metabolism in diverse environments (map01120)

## Cross-references
* PubChem: 6278
* ChEBI: 16683
* J-GLOBAL: J1.264.112E
